MNXR193849: reaction in the MetaNetX namespace

Reaction: 2 methylroxarsone (V) (MNXM1132873) + 2 H(+) (MNXM1) = 2 methylroxarsone (III) (MNXM1132876) + O2 (MNXM735438)
Mass and charge balanced.
Compounds:
- methylroxarsone (V) (MNXM1132873; metacycM:CPD-24367), C7H7AsNO5, charge -1, SMILES C[As](=O)([O-])C1=CC([N+](=O)[O-])=C(O)C=C1
- H(+) (MNXM1; mnx:PROTON), H, charge 1, SMILES [H+]
- methylroxarsone (III) (MNXM1132876; metacycM:CPD-24370), C7H8AsNO4, charge 0, SMILES C[As](O)C1=CC([N+](=O)[O-])=C(O)C=C1
- O2 (MNXM735438; chebi:15379), O2, charge 0, SMILES O=O

The same reaction in each source database:
- MetaCyc RXN-22360: 2 methylroxarsone (III) + dioxygen => 2 methylroxarsone (V) + 2 H+
